Possible Homo sapiens genes, matched automatically to the figure's text: VASP, ODC1, ASS1

Caption: L-arginine metabolic pathway in GC
Paper: Potential biomarkers in early detection of gastric cancer. Supreet Kaur, et al. Front Pharmacol. 2025;16(NA). PMC12615421, F3
Pathway figure: Biomarkers in early detection of gastric cancer
